EC 4.2.2.B6: muropeptide lyase (BRENDA)
Reaction: GlcNAc-beta-(1->4)-Mur2Acoyl-L-Ala-gamma-D-Glu = N-acetyl-D-glucosamine + 1,6-anhydro-N-acetylmuramoyl-L-Ala-gamma-D-Glu
Class: Lyases > Carbon-oxygen lyases > Acting on polysaccharides
Synonyms: endolytic peptidoglycan lytic transglycosylase, GlcNAc-beta-(1->4)-Mur2Acoyl-L-Ala-gamma-D-Glu lyase (1,6-anhydromuramoyl-residue forming), MltE, muropeptide lyase

Artola-Recolons, C.; Carrasco-Lopez, C.; Llarrull, L.I.; Kumarasiri, M.; Lastochkin, E.; Martinez de Ilarduya, I.; Meindl, K.; Uson, I.; Mobashery, S.; Hermoso, J.A. High-resolution crystal structure of MltE, an outer membrane-anchored endolytic peptidoglycan lytic transglycosylase from Escherichia coli (2011), Biochemistry, 50, 2384-2386.
Organisms: Escherichia coli
Substrates and products: cell wall peptidoglycan -> ? (MltE can cleave in the middle of the polymeric substrate); tetrasaccharide analog is not a substrate
Localisation: outer membrane
Names used: endolytic peptidoglycan lytic transglycosylase; GlcNAc-beta-(1->4)-Mur2Acoyl-L-Ala-gamma-D-Glu lyase (1,6-anhydromuramoyl-residue forming) (systematic name); MltE; muropeptide lyase (recommended name)

Fibriansah, G.; Gliubich, F.I.; Thunnissen, A.M. on the mechanism of peptidoglycan binding and cleavage by the endo-specific lytic transglycosylase MltE from Escherichia coli (2012), Biochemistry, 51, 9164-9177.
Organisms: Escherichia coli
Protein: emtA (P0C960)
Substrates and products: Micrococcus luteus peptidoglycan -> ?; the enzyme cleaves the beta-1,4-glycosidic bonds between N-acetylmuramic acid and N-acetylglucosamine residues in the cell wall peptidoglycan, producing 1,6-anhydromuropeptides
Localisation: membrane (a periplasmic, outer membrane-attached enzyme); periplasm
Variants: E64Q (inactive)
Subunits: monomer (in solution, the enzyme behaves as a monomer, as judged from size exclusion chromatography and dynamic light scattering)
Crystal structure: in complex with the glycopeptide inhibitor bulgecin A and N-acetylglucosaminyl-N-acetylmuramyl-L-Ala-D-Glu, hanging drop vapor diffusion method, using 0.1 M lithium sulfate, 15% (w/v) PEG 8000 in 20 mM HEPES buffer, pH 7.5
Cloning: mutant enzyme E64Q is expressed in Escherichi coli strain B834(DE3) pLysS
Purification: Ni-NTA column chromatography
Names used: endolytic peptidoglycan lytic transglycosylase; GlcNAc-beta-(1->4)-Mur2Acoyl-L-Ala-gamma-D-Glu lyase (1,6-anhydromuramoyl-residue forming) (systematic name); MltE; muropeptide lyase (recommended name)

Monteiro, C.; Fang, X.; Ahmad, I.; Gomelsky, M.; Roemling, U. Regulation of biofilm components in Salmonella enterica serovar Typhimurium by lytic transglycosylases involved in cell wall turnover (2011), J. Bacteriol., 193, 6443-6451.
Organisms: Salmonella enterica subsp. enterica serovar Typhimurium
Function: physiological function (lytic transglycosylases, MltE and MltC, in combination increase transcriptional regulator CsgD expression and distinct colony morphotype on Congo red agar plates, named rdar. MltE and MltC work redundantly to regulate transcriptional regulator CsgD at the transcriptional and posttranscriptional levels. The effect of MltE and MltC on CsgD levels is independent of the known regulatory pathways that sense cell envelope stress. The mltE deletion mutant does not show a change in rdar morphotype expression. The overexpression of MltE from a plasmid leads to an upregulated rdar morphotype after 17 h, and upon extended incubation it manifests as an extended matrix structure on Congo red agar plates)
Names used: MltE